abiraterone
Homo sapiens, Comparative Toxicogenomics Database, MeSH C089740

Abiraterone results in increased expression of protein:
- CD46 (PMID 30185663)
- F3 (PMID 25569083)

Abiraterone analog results in decreased activity of protein:
- CYP17A1 (PMID 17194026)

Abiraterone results in decreased activity of protein:
- CYP17A1 (PMID 29100959)

Interactions in context:
- AR alternative form results in decreased susceptibility to abiraterone (PMID 25908785)
- CD46 protein results in decreased susceptibility to abiraterone (PMID 30185663)
- [abiraterone results in decreased activity of CYP17A1 protein] which results in decreased hydroxylation of Pregnenolone (PMID 29100959)
- [[abiraterone results in decreased activity of CYP17A1 protein] which results in decreased hydroxylation of Pregnenolone] which results in increased chemical synthesis of 17-alpha-Hydroxypregnenolone (PMID 29100959)
- [abiraterone results in decreased activity of CYP17A1 protein] which results in decreased hydroxylation of Progesterone (PMID 29100959)
- [[abiraterone results in decreased activity of CYP17A1 protein] which results in decreased hydroxylation of Progesterone] which results in increased chemical synthesis of 17-alpha-Hydroxyprogesterone (PMID 29100959)
